Organism: Mus musculus
Source: CORUM 5.0

Subunits:
1. Fhl1
2. Map2k2
3. Mapk1
4. Raf1
5. Ttn

Complex: Fhl1-Titin-Raf1-Mek2-Erk2 complex